Curated lipid reactions of one Homo sapiens enzyme (SwissLipids):

1. 17alpha-hydroxyprogesterone + O2 + reduced-[NADPH--hemoprotein reductase] => oxidized-[NADPH--hemoprotein reductase] + H2O + H+ + 11-deoxycortisol (RHEA:50309)
2. reduced-[NADPH--hemoprotein reductase] + O2 + progesterone => oxidized-[NADPH--hemoprotein reductase] + H2O + H+ + 21-hydroxyprogesterone (RHEA:50305)

Together, these records describe CYP21A2 (Steroid 21-hydroxylase, P08686), Homo sapiens.